[molybdopterin-synthase sulfur-carrier protein]-C-terminal Gly-Gly (cpd42259) in ModelSEED biochemistry

Formed in:
- H2O + cyclic pyranopterin phosphate + 2 [molybdopterin-synthase sulfur-carrier protein]-C-terminal Gly-NH-CH2-C(O)SH <=> 4 H+ + Molybdopterin + 2 [molybdopterin-synthase sulfur-carrier protein]-C-terminal Gly-Gly (rxn49766)
Consumed in:
- ATP + H+ + [molybdopterin-synthase sulfur-carrier protein]-C-terminal Gly-Gly <=> PPi + [molybdopterin-synthase sulfur-carrier protein]-C-terminal Gly-Gly-AMP (rxn51760)